an N-acetyl-alpha-D-glucosaminyl derivative + UDP-alpha-D-galactose = a beta-D-galactosyl-(1->3)-N-acetyl-alpha-D-glucosaminyl derivative + UDP + H(+)
Rhea reaction RHEA:56068

Left side:
- an N-acetyl-alpha-D-glucosaminyl derivative [N-acetyl-α-D-glucosaminide]: CHEBI:27425; formula C8H14NO6R, charge 0; SMILES [1*]O[C@H]1O[C@H](CO)[C@@H](O)[C@H](O)[C@H]1NC(C)=O
- UDP-alpha-D-galactose [UDP-α-D-galactose(2−)]: CHEBI:66914; formula C15H22N2O17P2, charge -2; SMILES O=c1ccn([C@@H]2O[C@H](COP(=O)([O-])OP(=O)([O-])O[C@H]3O[C@H](CO)[C@H](O)[C@H](O)[C@H]3O)[C@@H](O)[C@H]2O)c(=O)[nH]1
Right side:
- a beta-D-galactosyl-(1->3)-N-acetyl-alpha-D-glucosaminyl derivative [β-D-galactosyl-(1→3)-N-acetyl-α-D-glucosaminide]: CHEBI:139508; formula C14H24NO11R, charge 0; SMILES *O[C@H]1O[C@H](CO)[C@@H](O)[C@H](O[C@@H]2O[C@H](CO)[C@H](O)[C@H](O)[C@H]2O)[C@H]1NC(C)=O
- UDP [UDP(3−)]: CHEBI:58223; formula C9H11N2O12P2, charge -3; SMILES O=c1ccn([C@@H]2O[C@H](COP(=O)([O-])OP(=O)([O-])[O-])[C@@H](O)[C@H]2O)c(=O)[nH]1
- H(+) [hydron]: CHEBI:15378; formula H, charge 1; SMILES [H+]
Reaction SMILES (left to right): [1*]O[C@H]1O[C@H](CO)[C@@H](O)[C@H](O)[C@H]1NC(C)=O.O=C1C=CN([C@@H]2O[C@H](COP(=O)([O-])OP(=O)([O-])O[C@H]3O[C@H](CO)[C@H](O)[C@H](O)[C@H]3O)[C@@H](O)[C@H]2O)C(=O)N1>>*O[C@H]1O[C@H](CO)[C@@H](O)[C@H](O[C@@H]2O[C@H](CO)[C@H](O)[C@H](O)[C@H]2O)[C@H]1NC(C)=O.O=C1C=CN([C@@H]2O[C@H](COP(=O)([O-])OP(=O)([O-])[O-])[C@@H](O)[C@H]2O)C(=O)N1.[H+]
Status: approved, chemically balanced.

Literature: PMID:12244067
